Data on one enzyme class from the literature (BRENDA) (part 3 of 3)

Silakov, A.; Reijerse, E.; Lubitz, W. Unraveling the electronic properties of the photoinduced states of the H-cluster in the [FeFe] hydrogenase from D. desulfuricans (2011), Eur. J. Inorg. Chem., 2011, 1056-1066.
Organisms: Desulfovibrio desulfuricans
Cofactors: iron-sulfur centre (electron paramagnetic study of the light-induced species of the active site. The dissociation of the bridging CO ligand causes a major rearrangement of the sturcture of the H-cluster and large change in the distribution of the unpaired spin)

Ghysels, B.; Godaux, D.; Matagne, R.; Cardol, P.; Franck, F. Function of the chloroplast hydrogenase in the microalga Chlamydomonas: The role of hydrogenase and state transitions during photosynthetic activation in anaerobiosis (2013), PLoS ONE, 8, e64161.
Organisms: Chlamydomonas reinhardtii
Function: physiological function (photosynthetic induction of Chlamydomonas reinhardtii in anaerobic conditions is facilitated by the presence of hydrogenase as transient electron sink. Lack of hydrogenase activity in a state 1 locked mutant is detrimental to its ability to induce photosynthesis in an anaerobic environment)
Localisation: chloroplast

Welte, C.; Krätzer, C.; Deppenmeier, U. Involvement of Ech hydrogenase in energy conservation of Methanosarcina mazei (2010), FEBS J., 277, 3396-3403.
Organisms: Methanosarcina mazei, Methanosarcina mazei DSM 3647
Natural substrates and products: H+ + reduced ferredoxin -> H2 + oxidized ferredoxin (Ech hydrogenase acts as primary proton pump in a ferredoxin-dependent electron transport system. Ech hydrogenase is necessary to generate an electrochemical ion gradient when ferredoxin is the only reducing equivalent and heterodisulfide is absent) [Methanosarcina mazei, Methanosarcina mazei DSM 3647]
Substrates and products: H+ + reduced ferredoxin -> H2 + oxidized ferredoxin [Methanosarcina mazei, Methanosarcina mazei DSM 3647]
Function: physiological function (Ech hydrogenase acts as primary proton pump in a ferredoxin-dependent electron transport system. Ech hydrogenase is necessary to generate an electrochemical ion gradient when ferredoxin is the only reducing equivalent and heterodisulfide is absent) [Methanosarcina mazei]

McTernan, P.M.; Chandrayan, S.K.; Wu, C.H.; Vaccaro, B.J.; Lancaster, W.A.; Adams, M.W. Engineering the respiratory membrane-bound hydrogenase of the hyperthermophilic archaeon Pyrococcus furiosus and characterization of the catalytically active cytoplasmic subcomplex (2015), Protein Eng. Des. Sel., 28, 1-8.
Organisms: Pyrococcus furiosus
Substrates and products: H2 + 2 oxidized ferredoxin -> 2 reduced ferredoxin + 2 H+
Metals and ions: Fe (contains [NiFe]-clusters. The Fe: Ni ratio of the engineered and expressed His-tagged 4-subunit subcomplex of respiratory membrane-bound hydrogenase. Subunit MbhL harbors the [NiFe] active site, subunit MbhK is part of the large subunit, subunit MbhJ harbors one [4Fe4S] cluster and MbhN harbors two [4Fe4S] clusters); Ni (contains [NiFe]-clusters. The Fe: Ni ratio of the engineered and expressed His-tagged 4-subunit subcomplex of respiratory membrane-bound hydrogenase. Subunit MbhL harbors the [NiFe] active site, subunit MbhK is part of the large subunit, subunit MbhJ harbors one [4Fe4S] cluster and MbhN harbors two [4Fe4S] clusters)
Localisation: cytoplasm (minimal catalytically active 4-subunit subcomplex of respiratory membrane-bound hydrogenase); membrane (native 14-subunit membrane-bound subcomplex of respiratory membrane-bound hydrogenase)
Variants: engineering and expressing of a His-tagged minimal catalytically active 4-subunit cytoplasmic subcomplex of respiratory membrane-bound hydrogenase. In order to obtain a minimal subcomplex, the native MBH operon is splitt it into two separate transcriptional units
Molecular weight: 85000 Da (gel filtration, engineered minimal catalytically active 4-subunit subcomplex of respiratory membrane-bound hydrogenase)
Temperature optimum: 60 °C (the minimal catalytically active 4-subunit subcomplex of respiratory membrane-bound hydrogenase, H2 formation with the physiological electron donor, reduced ferredoxin)
Thermal stability: 90 °C (half-life of minimal catalytically active 4-subunit subcomplex of respiratory membrane-bound hydrogenase: 8 h. Half-life of the native 14-subunit membrane-bound respiratory membrane-bound hydrogenase complex)
Oxidation stability: the O2 sensitivities of minimal catalytically active 4-subunit subcomplex of respiratory membrane-bound hydrogenase and the native 14-subunit membrane-bound version are similar, half-lives of about 15 h in air
Purification: purification of the engineered and expressed His-tagged 4-subunit cytoplasmic subcomplex of respiratory membrane-bound hydrogenase

Rumpel, S.; Siebel, J.F.; Diallo, M.; Fares, C.; Reijerse, E.J.; Lubitz, W. Structural insight into the complex of ferredoxin and [FeFe] Hydrogenase from Chlamydomonas reinhardtii (2015), ChemBioChem, 16, 1663-1669 .
Organisms: Chlamydomonas reinhardtii
Natural substrates and products: H2 + oxidized ferredoxin Pet F -> reduced ferredoxin Pet F + H+
Cofactors: [4Fe-4S]-center

Kim, E.; Tong, X.; Lee, J. The ferredoxin Rr-HydB is required for the H2-evolving activity of Rr-HydA, a [FeFe]-hydrogenase of Rhodospirillum rubrum (2015), Int. J. Hydrogen Energy, 40, 4320-4328 .
Organisms: Rhodospirillum rubrum, Rhodospirillum rubrum UR1
Natural substrates and products: H2 + oxidized ferredoxin -> reduced ferredoxin + H+ [Rhodospirillum rubrum, Rhodospirillum rubrum UR1]
Substrates and products: H2 + methyl viologen -> reduced methyl viologen + H+ [Rhodospirillum rubrum, Rhodospirillum rubrum UR1]; H2 + oxidized spinach ferredoxin -> reduced spinach ferredoxin + H+ [Rhodospirillum rubrum, Rhodospirillum rubrum UR1]
Cofactors: [Fe-S]-center [Rhodospirillum rubrum]
Subunits: x * 50000, SDS-PAGE [Rhodospirillum rubrum]
Cloning: expressed in Escherichia coli BL21 CodonPlus(DE3) cells and in a Rhodobacter sphaeroides nifDK hupSL mutant [Rhodospirillum rubrum]
Purification: Strep-Tactin-Sepharose column chromatography and Superdex 200 gel filtration [Rhodospirillum rubrum]

Zheng, Y.; Kahnt, J.; Kwon, I.H.; Mackie, R.I.; Thauer, R.K. Hydrogen formation and its regulation in Ruminococcus albus involvement of an electron-bifurcating [FeFe]-hydrogenase, of a non-electron-bifurcating [FeFe]-hydrogenase, and of a putative hydrogen-sensing [FeFe]-hydrogenase (2014), J. Bacteriol., 196, 3840-3852 .
Organisms: Ruminococcus albus
Natural substrates and products: H2 + oxidized ferredoxin -> reduced ferredoxin + H+

McTernan, P.M.; Chandrayan, S.K.; Wu, C.H.; Vaccaro, B.J.; Lancaster, W.A.; Yang, Q.; Fu, D.; Hura, G.L.; Tainer, J.A.; Adams, M.W. Intact functional fourteen-subunit respiratory membrane-bound [NiFe]-hydrogenase complex of the hyperthermophilic archaeon Pyrococcus furiosus (2014), J. Biol. Chem., 289, 19364-19372 .
Organisms: Pyrococcus furiosus, Pyrococcus furiosus COM1
Natural substrates and products: H2 + oxidized ferredoxin -> reduced ferredoxin + H+ [Pyrococcus furiosus, Pyrococcus furiosus COM1]
Substrates and products: H2 + methyl viologen -> reduced methyl viologen + H+ [Pyrococcus furiosus, Pyrococcus furiosus COM1]
Localisation: membrane [Pyrococcus furiosus]
Subunits: x * 298000, calculated from amino acid sequence [Pyrococcus furiosus]; x * 310000, small angle X-ray scattering [Pyrococcus furiosus]
Molecular weight: 310000 Da (gel filtration) [Pyrococcus furiosus]
Thermal stability: 90 °C (the membrane-bound and purified enzymes show half-lives at 90°C of 1 and 25 h, respectively) [Pyrococcus furiosus]
Purification: Ni-NTA column chromatography [Pyrococcus furiosus]

Kosem, N.; Honda, Y.; Watanabe, M.; Takagaki, A.; Tehrani, Z.; Haydous, F.; Lippert, T.; Ishihara, T. Photobiocatalytic H2 evolution of GaN ZnO and [FeFe]-hydrogenase recombinant Escherichia coli (2020), Catal. Sci. Technol., 10, 4042-4052 .
Organisms: Clostridium acetobutylicum, Clostridium acetobutylicum NBRC 13948
Substrates and products: H+ + reduced methyl viologen -> H2 + oxidized methyl viologen [Clostridium acetobutylicum, Clostridium acetobutylicum NBRC 13948]
Cloning: overexpression in Escherichia coli. Recombinant Hyd+ E. coli construction by co-transformation of two recombinant plasmids (pEHydEA and pCHydFG) encoding [FeFe]-hydrogenase (HydA) and maturase (HydE, HydF and HydG) genes from Clostridium acetobutylicum NBRC 13948 [Clostridium acetobutylicum]
Application: energy production (novel hybrid system for H2 production using visible-light active GaN:ZnO coupled to active [FeFe]-hydrogenase from Escherichia coli (Hyd+ E. coli) overexpressing is developed, which shows the feasibility of being developed for photobiocatalytic H2 evolution under solar light) [Clostridium acetobutylicum]

Rumpel, S.; Ravera, E.; Sommer, C.; Reijerse, E.; Far่s, C.; Luchinat, C.; Lubitz, W. 1H NMR Spectroscopy of [FeFe] hydrogenase insight into the electronic structure of the active site (2018), J. Am. Chem. Soc., 140, 131-134 .
Organisms: Chlamydomonas reinhardtii
Cofactors: 4Fe-4S-center (NMR spectroscopic investigation)

Eckert, C.A.; Freed, E.; Wawrousek, K.; Smolinski, S.; Yu, J.; Maness, P.C. Inactivation of the uptake hydrogenase in the purple non-sulfur photosynthetic bacterium Rubrivivax gelatinosus CBS enables a biological water-gas shift platform for H2 production (2019), J. Ind. Microbiol. Biotechnol., 46, 993-1002 .
Organisms: Rubrivivax gelatinosus, Rubrivivax gelatinosus CBS
Function: malfunction (Ech H2 evolving activity is only delayed when hyp1 is deleted. Deletion of hyp1FCDE alone still results in H2 production and CO and H2 uptake, albeit in a delayed manner compared to wild-type) [Rubrivivax gelatinosus]; malfunction (hyp2 deletion completely disrupts MBH H2 uptake. When both hyp1FCDE and hyp2 are deleted (hyp1/2DELTA), there is no significant CO uptake and no H2 detected, indicating that the maturation and activity of both hydrogenases is likely disrupted. At least some of the absent Hyp2 proteins, and not HypA1 and HypB1 alone, are required for rescue of maturation of the Ech hydrogenase) [Rubrivivax gelatinosus]
Expression: up-regulated (when CO was present, expression of all tested hyp1 genes (hypA1 and hypE1) is induced along with the cooH gene, which encodes the catalytic subunit of the Ech hydrogenase. Induction under H2 is not apparent for the hyp1 and cooH genes) [Rubrivivax gelatinosus]

Hardt, S.; Stapf, S.; Filmon, D.T.; Birrell, J.A.; Ruediger, O.; Fourmond, V.; Leger, C.; Plumere, N. Reversible H2 oxidation and evolution by hydrogenase embedded in a redox polymer film (2021), Nat. Catal., 4, 251-258 .
Organisms: Desulfovibrio desulfuricans
Substrates and products: electrodes modified with [FeFe] hydrogenase from Desulfovibrio desulfuricans (DdHydAB) catalyse both H2 oxidation and production under conditions of direct electron transfer or mediated electron transfer within the film of polymer PV2. Reversibility in electrocatalytic films is important for energy conversion applications because it combines the advantage of high current densities at low overpotential with the possibility for robust catalysis owing to the intrinsic protecting feature of the redox matrix

Enzyme: EC 1.12.7.2: ferredoxin hydrogenase.
Welte 2010b, Names used: Ech hydrogenase [Methanosarcina mazei]
McTernan 2015, Protein: mbhJ (Q8U0Z8), mbhK (Q8U0Z7), mbhL (Q8U0Z6) (Q8U0Z8: subunit mbhJ, Q8U0Z7: subunit mbhK, Q8U0Z6: catalytic subunit mbhL, subunit mbhN. Engineered minimal catalytically active 4-subunit subcomplex of respiratory membrane-bound hydrogenase, MbhJKLN)
McTernan 2015, Names used: C-MBH (engineered minimal catalytically active 4-subunit subcomplex of respiratory membrane-bound hydrogenase); MbhJKLN (engineered minimal catalytically active 4-subunit subcomplex of respiratory membrane-bound hydrogenase, MbhJKLN)
Rumpel 2015, Names used: HydA1; [FeFe] hydrogenase
Kim 2015, Names used: hydA [Rhodospirillum rubrum]; [FeFe]-hydrogenase [Rhodospirillum rubrum]
Zheng 2014, Names used: ferredoxin-dependent [FeFe]-hydrogenase; HydA2
McTernan 2014, Names used: MDH [Pyrococcus furiosus]; membrane-bound hydrogenase [Pyrococcus furiosus]
Kosem 2020, Names used: hydA [Clostridium acetobutylicum]; [FeFe]-hydrogenase [Clostridium acetobutylicum]
Rumpel 2018, Protein: hyd1 (Q9FYU1)
Rumpel 2018, Names used: [FeFe] hydrogenase HydA1
Eckert 2019, Names used: CooH (gene name, ec 1.12.7.2) [Rubrivivax gelatinosus]; Ech hydrogenase (ec 1.12.7.2) [Rubrivivax gelatinosus]; energy-converting hydrogenase [Rubrivivax gelatinosus]; MBH hydrogenase (ec 1.12.7.2) [Rubrivivax gelatinosus]
Hardt 2021, Names used: DdHydAB; [FeFe] hydrogenase